Pathway figure: The monolignol biosynthetic pathway
Paper: Genome‐wide analysis of phenylpropanoid defence pathways. MARINA A. NAOUMKINA, et al. Mol Plant Pathol. 2010 Nov;11(6):829-846. PMC6640277, Figure 2

Caption: The monolignol biosynthetic pathway. The enzymes are as follows: CAD, cinnamyl alcohol dehydrogenase; CCoAOMT, caffeoyl CoA 3‐O‐methyl transferase; CCR, cinnamoyl CoA reductase; C3H, 4‐coumaroylshikimate 3‐hydroxylase; C4H, cinnamate 4‐hydroxylase; 4CL, 4‐coumarate:CoA ligase; COMT, caffeic acid O‐methyltransferase; DP, dirigent protein; F5H, ferulic acid 5‐hydroxylase; HCT, hydroxycinnamoyl CoA:shikimate hydroxycinnamoyl transferase; LAC, laccase; PAL, l‐phenylalanine ammonia‐lyase; PER, peroxidase; PLR, pinoresinol/lariciresinol reductase; SIRD, secoisolariciresinol dehydrogenase.
